Mechanism diagram for the role of Ripk3-AMPK-Drp1-mPTP in LPS-mediated acute lung injury via initiating necroptosis
Receptor-Interacting Protein Kinase 3-Mediated Modulation of Endothelial Cell Necroptosis and Mitochondrial Dysfunction through AMPK/Drp1 Signaling Pathway: Insights into the Pathophysiological Mechanisms of Lipopolysaccharide-Induced Acute Lung Injury. Zhaoning Zhao, et al. Int J Med Sci. 2025;22(1). PMC11659830, F7

Mechanism diagram for the role of Ripk3-AMPK-Drp1-mPTP in LPS-mediated acute lung injury via initiating necroptosis. LPS injury caused upregulation of Ripk3, which resulted in a reduction in the phosphorylation of AMPK. Inactivating AMPK hindered the phosphorylation of Drp1 at Ser637, which triggered fatal mitochondrial fission. Excessive fission caused the opening of mPTP, ultimately leading to the necroptosis of PMVECs. Nevertheless, the recovery of AMPK activity could halt the excessive fission, offering prosurvival effects for the lung in the presence of LPS injury. Our findings revealed a novel role for Ripk3 in LPS-induced acute lung injury through regulating Drp1-mediated mitochondrial fission via the AMPK signaling pathway. These results suggest that targeting Ripk3 could be a promising therapeutic approach for treating acute lung injury in clinical practice

Candidate Homo sapiens genes, from OCR of the figure and alias matching: IRF6, CRMP1, UTRN, DENR, DNM1L, DAPK2, RIPK3, PRKAA1, PRKAA2, PRKAB1, PRKAB2, PRKAG1, PRKAG2, PRKAG3
